abarelix
Type: chemical
Organism: Homo sapiens
Identifier: CHEBI:337298

Targets:
abarelix (chemical) down-regulates the activity of GNRHR by chemical inhibition. PMID 22416801